EC 3.4.11.9: Xaa-Pro aminopeptidase (BRENDA) (part 7 of 7)
Reaction: release of any N-terminal amino acid, including proline, that is linked to proline, even from a dipeptide or tripeptide

Application:
- drug development (the enzyme PfAPP might be a potential target for an antimalarial therapeutic strategy); Plasmodium falciparum [Drinkwater 2016]
- food industry (PepX aminopeptidase from Streptococcus thermophilus ACA DC 0022 is used in Greek Feta cheese manufacturing); Streptococcus thermophilus [Giannoglou 2018]
- medicine (significant inhibition of enzyme after repeated oral dosage of angiotensin-converting enzyme inhibitor enalapril, but not of imidapril. Induction of dry cough by ACE inhibitors may be related to accumulation of bradykinin); Mus musculus [Sakamoto 2005]

Names used:
- the enzyme belongs to the peptidase family M24; Escherichia coli, Homo sapiens, Sus scrofa, Rattus norvegicus, Caenorhabditis elegans, Drosophila melanogaster, Solanum lycopersicum [Graham 2003, Cottrell 2000a, Cottrell 2000b, Wolfrum 2001, Laurent 2001, Kulkarni 2002, Hauser 2001, Kim 2000, Adam 2002]
- aminopeptidase P; Escherichia coli, Homo sapiens, Sus scrofa, Rattus norvegicus, Caenorhabditis elegans, Drosophila melanogaster, Solanum lycopersicum, Panagrellus redivivus, Streptomyces murinus, Plasmodium falciparum, Lactococcus lactis subsp. lactis, Streptomyces lavendulae, Synechocystis sp. PCC 6803, Pseudomonas aeruginosa, Aspergillus oryzae, Toxoplasma gondii [Graham 2003, Cottrell 2000a, Cottrell 2000b, Wolfrum 2001, Laurent 2001, Kulkarni 2002, Hauser 2001, Kim 2000, Adam 2002, Duan 2009, Li 2008, Masler 2008, La Corte 2008, Doria 2008, Hatanaka 2008, Ragheb 2009, Chrastina 2010, Stressler 2012, Nandan 2014, Drinkwater 2016, Cordova 2016, Baik 2018, Peng 2017, Matsushita-Morita 2017, Yang 2016]
- aminopeptidase P; further papers [Chang 2018]
- aminopeptidase P-like enzyme; Trichomonas vaginalis [Arreola 2018]
- aminopeptidase P1; Mus musculus, Caenorhabditis elegans [Yoon 2012, Iyer 2015]
- AMPP; Escherichia coli, Aspergillus oryzae, Homo sapiens [Graham 2003, Matsushita-Morita 2017, Chang 2018]
- AP-P; Homo sapiens, Sus scrofa, Caenorhabditis elegans [Cottrell 2000a, Cottrell 2000b, Laurent 2001, Li 2008, La Corte 2008]
- APaseP; Homo sapiens [Cordova 2016]
- APP; Rattus norvegicus, Homo sapiens, Streptomyces murinus, Streptomyces lavendulae, Synechocystis sp. PCC 6803 [Wolfrum 2001, Duan 2009, Doria 2008, Hatanaka 2008, Chrastina 2010, Nandan 2014, Baik 2018]
- APP1; Mus musculus, Caenorhabditis elegans [Yoon 2012, Iyer 2015]
- APPro; Escherichia coli, Pseudomonas aeruginosa [Graham 2004, Graham 2006, Peng 2017]
- DAP-P; Drosophila melanogaster [Kulkarni 2002]
- dapUm; Ustilago maydis [Juarez-Montiel 2014]
- Dr-smAPP; Deinococcus radiodurans [Are 2018]
- Ec-smAPP; Escherichia coli [Are 2018]
- ecAPP (ortholog of human X-prolyl aminopeptidase 3 (xpnpep3)); Escherichia coli [OToole 2010]
- hAPP1; Homo sapiens [Ragheb 2009]
- hcAMPP; Homo sapiens [Chang 2018]
- Icp55; Saccharomyces cerevisiae [Singh 2019]
- LeAPP1; Solanum lycopersicum [Hauser 2001]
- LeAPP2; Solanum lycopersicum [Hauser 2001]
- M24B peptidase; Escherichia coli, Deinococcus radiodurans, Mycobacterium tuberculosis [Are 2018]
- membrane-bound proline-specific APaseP; Homo sapiens [Cordova 2016]
- Mt-smAPP; Mycobacterium tuberculosis [Are 2018]
- Pa-PepP; Pseudomonas aeruginosa [Peng 2017]
- PEPP; Synechocystis sp. PCC 6803, Pseudomonas aeruginosa [Baik 2018, Peng 2017]
- PepQ; Mycobacterium tuberculosis [Are 2018]
- peptidase PepQ; Mycobacterium tuberculosis [Are 2018]
- PepX aminopeptidase; Streptococcus thermophilus [Giannoglou 2018]
- PfAPP; Plasmodium falciparum [Ragheb 2009, Drinkwater 2016]
- sll0136; Synechocystis sp. PCC 6803 [Baik 2018]
- small aminopeptidase-P; Escherichia coli, Deinococcus radiodurans, Mycobacterium tuberculosis [Are 2018]
- TgAPP; Toxoplasma gondii [Yang 2016]
- TvMP50; Trichomonas vaginalis [Arreola 2018]
- X-Pro aminopeptidase; Homo sapiens, Sus scrofa, Caenorhabditis elegans [Cottrell 2000a, Cottrell 2000b, Laurent 2001]
- X-prolyl aminopeptidase; Homo sapiens, Caenorhabditis elegans, Toxoplasma gondii [Li 2008, Iyer 2015, Yang 2016]
- X-prolyl aminopeptidase 2; Rattus norvegicus [Banu 2015]
- X-prolyl aminopeptidase 3; Danio rerio, Homo sapiens [OToole 2010]
- X-prolyl peptidase; Pseudomonas aeruginosa [Peng 2017]
- X-prolyl-dipeptidyl aminopeptidase; Ustilago maydis [Juarez-Montiel 2014]
- Xaa-Pro aminopeptidase-1; Homo sapiens [Drendel 2017]
- Xaa-Pro aminopeptidase-2; Homo sapiens [Drendel 2017]
- Xaa-Pro dipeptidase; Xanthomonas campestris [Kumar 2014]
- XPD; Xanthomonas campestris [Kumar 2014]
- XpmA; Aspergillus oryzae [Matsushita-Morita 2017]
- XPNEP2; Homo sapiens [Cordova 2016]
- XPNPEP-1; Homo sapiens [Drendel 2017]
- XPNPEP-2; Homo sapiens [Drendel 2017]
- XPNPEP1; Homo sapiens, Mus musculus [Li 2008, Yoon 2012, Wu 2012, Drendel 2017, Chang 2018]
- XPNPEP2; Rattus norvegicus, Homo sapiens [Banu 2015, Drendel 2017]
- XPNPEP3; Danio rerio, Homo sapiens [OToole 2010]
- YpdF; Escherichia coli [Zheng 2005, Are 2018]

References:
[Graham 2003] Graham, S.C.; Lee, M.; Freeman, H.C.; Guss, J.M. An orthorhombic form of Escherichia coli aminopeptidase P at 2.4 A resolution (2003), Acta Crystallogr. Sect. D, 59, 897-902.
[Cottrell 2000a] Cottrell, G.S.; Hooper, N.M.; Turner, A.J. Cloning, expression, and characterization of human cytosolic aminopeptidase P: a single manganese(II)-dependent enzyme (2000), Biochemistry, 39, 15121-15128.
[Cottrell 2000b] Cottrell, G.S.; Hyde, R.J.; Lim, J.; Parsons, M.R.; Hooper, N.M.; Turner, A.J. Identification of critical residues in the active site of porcine membrane-bound aminopeptidase P (2000), Biochemistry, 39, 15129-15135.
[Wolfrum 2001] Wolfrum, S.; Richardt, G.; Dominiak, P.; Katus, H.A.; Dendorfer, A. Apstatin, a selective inhibitor of aminopeptidase P, reduces myocardial infarct size by a kinin-dependent pathway (2001), Br. J. Pharmacol., 134, 370-374.
[Laurent 2001] Laurent, V.; Brooks, D.R.; Coates, D.; Isaac, R.E. Functional expression and characterization of the cytoplasmic aminopeptidase P of Caenorhabditis elegans (2001), Eur. J. Biochem., 268, 5430-5438.
[Kulkarni 2002] Kulkarni, G.V.; Deobagkar, D.D. A cytosolic form of aminopeptidase P from Drosophila melanogaster: molecular cloning and characterization (2002), J. Biochem., 131, 445-452.
[Hauser 2001] Hauser, F.; Strassner, J.; Schaller, A. Cloning, expression, and characterization of tomato (Lycopersicon esculentum) aminopeptidase P (2001), J. Biol. Chem., 276, 31732-31737.
[Kim 2000] Kim, K.S.; Kumar, S.; Simmons, W.H.; Brown, N.J. Inhibition of aminopeptidase P potentiates wheal response to bradykinin in angiotensin-converting enzyme inhibitor-treated humans (2000), J. Pharmacol. Exp. Ther., 292, 295-298.
[Adam 2002] Adam, A.; Cugno, M.; Molinaro, G.; Perez, M.; Lepage, Y.; Agostoni, A. Aminopeptidase P in individuals with a history of angio-oedema on ACE inhibitors (2002), Lancet, 359, 2088-2089.
[Graham 2004] Graham, S.C.; Maher, M.J.; Simmons, W.H.; Freeman, H.C.; Guss, J.M. Structure of Escherichia coli aminopeptidase P in complex with the inhibitor apstatin (2004), Acta Crystallogr. Sect. D, D60, 1770-1779.
[Graham 2006] Graham, S.C.; Lilley, P.E.; Lee, M.; Schaeffer, P.M.; Kralicek, A.V.; Dixon, N.E.; Guss, J.M. Kinetic and crystallographic analysis of mutant Escherichia coli aminopeptidase P: insights into substrate recognition and the mechanism of catalysis (2006), Biochemistry, 45, 964-975.
[Sakamoto 2005] Sakamoto, K.; Sugimoto, K.; Sudoh, T.; Fujimura, A. Different effects of imidapril and enalapril on aminopeptidase P activity in the mouse trachea (2005), Hypertens. Res., 28, 243-247.
[Zheng 2005] Zheng, Y.; Roberts, R.J.; Kasif, S.; Guan, C. Characterization of two new aminopeptidases in Escherichia coli (2005), J. Bacteriol., 187, 3671-3677.
[Duan 2009] Duan, Q.L.; Binkley, K.; Rouleau, G.A. Genetic analysis of Factor XII and bradykinin catabolic enzymes in a family with estrogen-dependent inherited angioedema (2009), J. Allergy Clin. Immunol., 123, 906-910.
[Li 2008] Li, X.; Lou, Z.; Li, X.; Zhou, W.; Ma, M.; Cao, Y.; Geng, Y.; Bartlam, M.; Zhang, X.C.; Rao, Z. Structure of human cytosolic X-prolyl aminopeptidase: a double Mn(II)-dependent dimeric enzyme with a novel three-domain subunit (2008), J. Biol. Chem., 283, 22858-22866.
[Masler 2008] Masler, E.P. Digestion of invertebrate neuropeptides by preparations from the free-living nematode Panagrellus redivivus (2008), J. Helminthol., 82, 279-285.
[La Corte 2008] La Corte, A.L.; Carter, A.M.; Turner, A.J.; Grant, P.J.; Hooper, N.M. The bradykinin-degrading aminopeptidase P is increased in women taking the oral contraceptive pill (2008), J. Renin Angiotensin Aldosterone Syst., 9, 221-225.
[Doria 2008] Doria, C.; Elia, E.S.; Kang, Y.; Adam, A.; Desormeaux, A.; Ramirez, C.; Frank, A.; di Francesco, F.; Herman, J.H. Acute hypotensive transfusion reaction during liver transplantation in a patient on angiotensin converting enzyme inhibitors from low aminopeptidase P activity (2008), Liver Transpl., 14, 684-687.
[Hatanaka 2008] Hatanaka, T.; Onaka, H.; Arima, J.; Uraji, M.; Uesugi, Y.; Usuki, H.; Nishimoto, Y.; Iwabuchi, M. pTONA5: a hyperexpression vector in Streptomycetes (2008), Protein Expr. Purif., 62, 244-248.
[Ragheb 2009] Ragheb, D.; Bompiani, K.; Dalal, S.; Klemba, M. Evidence for catalytic roles for Plasmodium falciparum aminopeptidase P in the food vacuole and cytosol (2009), J. Biol. Chem., 284, 24806-24815.
[OToole 2010] OToole, J.F.; Liu, Y.; Davis, E.E.; Westlake, C.J.; Attanasio, M.; Otto, E.A.; Seelow, D.; Nurnberg, G.; Becker, C.; Nuutinen, M.; Kaerppae, M.; Ignatius, J.; Uusimaa, J.; Pakanen, S.; Jaakkola, E.; van den Heuvel, L.P.; Fehrenbach, H.; Wiggins, R.; Goyal, M.; Zhou, W.; Wolf, M.T.; Wise, E.; Helou, J.; A, A.l. Individuals with mutations in XPNPEP3, which encodes a mitochondrial protein, develop a nephronophthisis-like nephropathy (2010), J. Clin. Invest., 120, 791-802.
[Chrastina 2010] Chrastina, A.; Valadon, P.; Massey, K.A.; Schnitzer, J.E. Lung Vascular Targeting Using Antibody to Aminopeptidase P: CT-SPECT Imaging, Biodistribution and Pharmacokinetic Analysis (2010), J. Vasc. Res., 47, 531-543.
[Kumar 2014] Kumar, A.; Are, V.; Ghosh, B.; Agrawal, U.; Jamdar, S.; Makde, R.; Sharma, S. Crystallization and preliminary X-ray diffraction analysis of Xaa-Pro dipeptidase from Xanthomonas campestris (2014), Acta Crystallogr. Sect. F, 70, 1268-1271.
[Stressler 2012] Stressler, T.; Eisele, T.; Schlayer, M.; Fischer, L. Production, active staining and gas chromatography assay analysis of recombinant aminopeptidase P from Lactococcus lactis ssp. lactis DSM 20481 (2012), AMB Express, 2, 39.
[Juarez-Montiel 2014] Juarez-Montiel, M.; Ibarra, J.A.; Chavez-Camarillo, G.; Hernandez-Rodriguez, C.; Villa-Tanaca, L. Molecular cloning and heterologous expression in Pichia pastoris of X-prolyl-dipeptidyl aminopeptidase from basidiomycete Ustilago maydis (2014), Appl. Biochem. Biotechnol., 172, 2530-2539.
[Yoon 2012] Yoon, S.H.; Bae, Y.S.; Mun, M.S.; Park, K.Y.; Ye, S.K.; Kim, E.; Kim, M.H. Developmental retardation, microcephaly, and peptiduria in mice without aminopeptidase P1 (2012), Biochem. Biophys. Res. Commun., 429, 204-209.
[Nandan 2014] Nandan, A.S.; Nampoothiri, K.M. Unveiling aminopeptidase P from Streptomyces lavendulae: molecular cloning, expression and biochemical characterization (2014), Enzyme Microb. Technol., 55, 7-13.
[Wu 2012] Wu, S.; Liu, S.; Sim, S.; Pedersen, L.G. Weakly antiferromagentic coupling via superexchange interaction between Mn(II)-Mn(II) atoms: A QM/MM study of the active site of human cytosolic X-propyl aminopeptidase P (2012), J. Phys. Chem. Lett., 3, 2293-2297.
[Drinkwater 2016] Drinkwater, N.; Sivaraman, K.K.; Bamert, R.S.; Rut, W.; Mohamed, K.; Vinh, N.B.; Scammells, P.J.; Drag, M.; McGowan, S. Structure and substrate fingerprint of aminopeptidase P from Plasmodium falciparum (2016), Biochem. J., 473, 3189-3204 .
[Cordova 2016] Cordova, A.; Woodrick, J.; Grindrod, S.; Zhang, L.; Saygideger-Kont, Y.; Wang, K.; DeVito, S.; Daniele, S.G.; Paige, M.; Brown, M.L. Aminopeptidase P mediated targeting for breast tissue specific conjugate delivery (2016), Bioconjug. Chem., 27, 1981-1990 .
[Banu 2015] Banu, S.K.; Stanley, J.A.; Sivakumar, K.K.; Arosh, J.A.; Barhoumi, R.; Burghardt, R.C. Identifying a novel role for X-prolyl aminopeptidase (Xpnpep) 2 in CrVI-induced adverse effects on germ cell nest breakdown and follicle development in rats (2015), Biol. Reprod., 92, 67 .
[Baik 2018] Baik, A.S.; Mironov, K.S.; Arkhipov, D.V.; Piotrovskii, M.S.; Pojidaeva, E.S. Characterization of aminopeptidase P from the unicellular cyanobacterium Synechocystis sp. PCC6803 (2018), Dokl. Biochem. Biophys., 481, 190-194 .
[Singh 2019] Singh, R.; Goyal, V.D.; Kumar, A.; Sabharwal, N.S.; Makde, R.D. Crystal structures and biochemical analyses of intermediate cleavage peptidase role of dynamics in enzymatic function (2019), FEBS Lett., 593, 443-454 .
[Iyer 2015] Iyer, S.; La-Borde, P.J.; Payne, K.A.; Parsons, M.R.; Turner, A.J.; Isaac, R.E.; Acharya, K.R. Crystal structure of X-prolyl aminopeptidase from Caenorhabditis elegans A cytosolic enzyme with a di-nuclear active site (2015), FEBS open bio, 5, 292-302 .
[Giannoglou 2018] Giannoglou, M.; Alexandrakis, Z.; Stavros, P.; Katsaros, G.; Katapodis, P.; Nounesis, G.; Taoukis, P. Effect of high pressure on structural modifications and enzymatic activity of a purified X-prolyl dipeptidyl aminopeptidase from Streptococcus thermophilus (2018), Food Chem., 248, 304-311 .
[Peng 2017] Peng, C.T.; Liu, L.; Li, C.C.; He, L.H.; Li, T.; Shen, Y.L.; Gao, C.; Wang, N.Y.; Xia, Y.; Zhu, Y.B.; Song, Y.J.; Lei, Q.; Yu, L.T.; Bao, R. Structure-function relationship of aminopeptidase P from Pseudomonas aeruginosa (2017), Front. Microbiol., 8, 2385 .
[Matsushita-Morita 2017] Matsushita-Morita, M.; Tada, S.; Suzuki, S.; Hattori, R.; Kusumoto, K.I. Enzymatic characterization of a novel Xaa-Pro aminopeptidase XpmA from Aspergillus oryzae expressed in Escherichia coli (2017), J. Biosci. Bioeng., 124, 534-541 .
[Arreola 2018] Arreola, R.; Villalpando, J.L.; Puente-Rivera, J.; Morales-Montor, J.; Rudino-Pinera, E.; Alvarez-Sanchez, M.E. Trichomonas vaginalis metalloproteinase TvMP50 is a monomeric aminopeptidase P-like enzyme (2018), Mol. Biotechnol., 60, 563-575 .
[Drendel 2017] Drendel, V.; Heckelmann, B.; Chen, C.Y.; Weisser, J.; Espadas, G.; Schell, C.; Sabido, E.; Werner, M.; Jilg, C.A.; Schilling, O. Proteome profiling of clear cell renal cell carcinoma in von Hippel-Lindau patients highlights upregulation of Xaa-Pro aminopeptidase-1, an anti-proliferative and anti-migratory exoprotease (2017), Oncotarget, 8, 100066-100078 .
[Yang 2016] Yang, M.; Zheng, J.; Jia, H.; Song, M. Functional characterization of X-prolyl aminopeptidase from Toxoplasma gondii (2016), Parasitology, 143, 1443-1449 .
[Chang 2018] Chang, H.C.; Kung, C.C.; Chang, T.T.; Jao, S.C.; Hsu, Y.T.; Li, W.S. Investigation of the proton relay system operative in human cystosolic aminopeptidase P (2018), PLoS ONE, 13, e0190816 .
[Are 2018] Are, V.; Kumar, A.; Goyal, V.; Gotad, S.; Ghosh, B.; Gadre, R.; Jamdar, S.; Makde, R. Structures and activities of widely conserved small prokaryotic aminopeptidases-P clarify classification of M24B peptidases (2018), Proteins, 87, 212-225 .